SynGO synapse annotation of Myh10
Organism: Rattus norvegicus
Type: Gene Ontology causal activity model
Rationale: Background: Myosin IIb is a known actin based motor that consists of multiple subunits. The Myh10 gene encodes the heavy chain of this complex. Fig.1: "Myosin IIb is required for stable LTP and activity-related spine actin polymerization" KD of MYH10 in the hippocampus CA1 area does not affect basal neuronal communication but impairs stability of LTP induction. "Slices expressing MyH10-shRNAs demonstrated significantly depressed levels of activity-induced spine F-actin structures" The rest of the experiments detail this the role of Myosin IIb, but are not specific at the Myh10 gene level. Fig.3: NMDA receptor stimulation and LTP induction triggers one or more second messenger systems (tested with ROCK inhibition) that activate the myosin II motor. Together: "In vivo delivery of shRNAs that targeted MyH10, the heavy chain of Myosin IIb, prevented F-actin polymerization and stable LTP.". Experimental description: "Unless otherwise stated, acute hippocampal slices (350 μm) were cut transverse to the long axis of the hippocampus from adult (4-6 weeks) male Sprague Dawley rats and maintained ..."
Gene products: Myh10

Annotated activities:
1. activity of Myh10 [RNAi, confocal microscopy, field potential recording: PMID 20797537]
   part of: regulation of modification of postsynaptic actin cytoskeleton (occurs in glutamatergic synapse (part of hippocampal formation)) [PMID 20797537]